beta-peptidyl aminopeptidase (bapF, PA1486)

Organism: Pseudomonas aeruginosa PAO1
Location: Cytoplasmic
Specific function: aminopeptidase activity